Relations of Homo sapiens UCK1 in HumanCyc, through Pathway Commons
These relations were computed from reaction records, so a cited paper may support only one of the underlying steps.

UCK1 catalyses a step that precedes the step catalysed by CMPK1 [PMID 8812458, 10462544, 11306702, 11912132, 12199906]; CMPK2 [PMID 11306702].
UCK1 controls consumption of cytidine [PMID 195585, 11306702, 12199906, 14609716, 15130468].
UCK1 controls production of cytidine 5'-monophosphate(2-) [PMID 195585, 11306702, 12199906, 14609716, 15130468].